Organism: Homo sapiens
Category: Drug Action

## Compounds and other labels in the diagram
Procainamide

Pathway: Procainamide Drug Metabolism Action Pathway (PW145131)